Organism: Actinobacillus succinogenes (strain ATCC 55618 / DSM 22257 / CCUG 43843 / 130Z)

Sub-pathway: L-isoleucine from 2-oxobutanoate
Step 2 of 4: Ketol-acid reductoisomerase (NADP(+)), gene ilvC (Asuc_0563), UniProt A6VLU1, EC 1.1.1.86
  (2R)-2,3-dihydroxy-3-methylbutanoate + NADP(+) = (2S)-2-acetolactate + NADPH + H(+) [RHEA:22068]
  (2R,3R)-2,3-dihydroxy-3-methylpentanoate + NADP(+) = (S)-2-ethyl-2-hydroxy-3-oxobutanoate + NADPH + H(+) [RHEA:13493]
  Cofactors: Mg(2+)
  Function: Involved in the biosynthesis of branched-chain amino acids (BCAA). Catalyzes an alkyl-migration followed by a ketol-acid reduction of (S)-2-acetolactate (S2AL) to yield (R)-2,3-dihydroxy-isovalerate. In the isomerase reaction, S2AL is rearranged via a Mg-dependent methyl migration to produce 3-hydroxy-3-methyl-2-ketobutyrate (HMKB). In the reductase reaction, this 2-ketoacid undergoes a metal-dependent reduction by NADPH to yield (R)-2,3-dihydroxy-isovalerate.
  Evidence for the pathway: by sequence model
Step 3 of 4: Dihydroxy-acid dehydratase, gene ilvD (Asuc_0415), UniProt A6VLE6, EC 4.2.1.9
  (2R)-2,3-dihydroxy-3-methylbutanoate => 3-methyl-2-oxobutanoate + H2O [RHEA:24809]
  (2R,3R)-2,3-dihydroxy-3-methylpentanoate => (S)-3-methyl-2-oxopentanoate + H2O [RHEA:27694]
  Cofactors: [2Fe-2S] cluster, Mg(2+)
  Evidence for the pathway: by sequence model

Pathway: L-isoleucine biosynthesis (amino-acid biosynthesis) in Actinobacillus succinogenes (strain ATCC 55618 / DSM 22257 / CCUG 43843 / 130Z).
